L-isoleucine biosynthesis in Acinetobacter baumannii (strain ATCC 17978 / DSM 105126 / CIP 53.77 / LMG 1025 / NCDC KC755 / 5377)

Class: Amino-acid biosynthesis

Sub-pathway: L-isoleucine from 2-oxobutanoate
Step 2 of 4: Ketol-acid reductoisomerase (NADP(+)), gene ilvC (A1S_0545), UniProt A3M254, EC 1.1.1.86
  (2R)-2,3-dihydroxy-3-methylbutanoate + NADP(+) = (2S)-2-acetolactate + NADPH + H(+) [RHEA:22068]
  (2R,3R)-2,3-dihydroxy-3-methylpentanoate + NADP(+) = (S)-2-ethyl-2-hydroxy-3-oxobutanoate + NADPH + H(+) [RHEA:13493]
  Cofactors: Mg(2+)
  Function: Involved in the biosynthesis of branched-chain amino acids (BCAA). Catalyzes an alkyl-migration followed by a ketol-acid reduction of (S)-2-acetolactate (S2AL) to yield (R)-2,3-dihydroxy-isovalerate. In the isomerase reaction, S2AL is rearranged via a Mg-dependent methyl migration to produce 3-hydroxy-3-methyl-2-ketobutyrate (HMKB). In the reductase reaction, this 2-ketoacid undergoes a metal-dependent reduction by NADPH to yield (R)-2,3-dihydroxy-isovalerate.
  Evidence for the pathway: by sequence model
Step 3 of 4: Dihydroxy-acid dehydratase, gene ilvD (A1S_3455), UniProt A3MAA0, EC 4.2.1.9
  (2R)-2,3-dihydroxy-3-methylbutanoate => 3-methyl-2-oxobutanoate + H2O [RHEA:24809]
  (2R,3R)-2,3-dihydroxy-3-methylpentanoate => (S)-3-methyl-2-oxopentanoate + H2O [RHEA:27694]
  Cofactors: [2Fe-2S] cluster, Mg(2+)
  Evidence for the pathway: by sequence model
